Relations of Homo sapiens DRC1 in Comparative Toxicogenomics Database, through Pathway Commons

DRC1 is affected by Licochalcone B [PMID 33647349]; S-(1,2-dichlorovinyl)-L-cysteine [PMID 35811015]; aristolochic acid A [PMID 33212167]; benzo[a]pyrene [PMID 27901495]; bis(2-ethylhexyl) phthalate [PMID 31163220]; bisphenol A [PMID 31601247]; butanal [PMID 26079696]; fulvestrant [PMID 31601247]; lipopolysaccharide [PMID 35811015]; paracetamol [PMID 26690555]; pentanal [PMID 26079696].